TRNA-queuosine biosynthesis in Borreliella burgdorferi (strain ZS7) (Borrelia burgdorferi)

Class: tRNA modification

Member: Queuine tRNA-ribosyltransferase, gene tgt (BbuZS7_0839), UniProt B7J0Q4, EC 2.4.2.29
  7-aminomethyl-7-carbaguanine + guanosine(34) in tRNA = 7-aminomethyl-7-carbaguanosine(34) in tRNA + guanine [RHEA:24104]
  Cofactors: Zn(2+)
  Evidence for the pathway: by sequence model
